A KEGG ortholog group

[Pathways]
- O-Antigen repeat unit biosynthesis (map00542)

[Functional classification]
- KEGG Orthology (KO) > Brite Hierarchies > Protein families: metabolism > Lipopolysaccharide biosynthesis proteins
- Enzymes > 2. Transferases > 2.4  Glycosyltransferases > 2.4.1  Hexosyltransferases > 2.4.1.371  polymannosyl GlcNAc-diphospho-ditrans,octacis-undecaprenol 2,3-alpha-mannosylpolymerase
- Lipopolysaccharide biosynthesis proteins > O-antigen repeat unit

This ortholog is O-antigen biosynthesis alpha-1,2-mannosyltransferase.
KEGG ortholog K12993
Symbol: wbdA, mtfA
EC: 2.4.1.371, 2.4.1.-

[Cross-references]
- COG: COG0438
- CAZy: GT4

[References]
- Kido N et al. Expression of the O9 polysaccharide of Escherichia coli: sequencing of the E. coli O9 rfb gene cluster, characterization of mannosyl transferases, and evidence for an ATP-binding cassette transport system. J Bacteriol 177:2178-87 (1995) PMID:7536735
- Kido N and Kobayashi H. A single amino acid substitution in a mannosyltransferase, WbdA, converts the Escherichia coli O9 polysaccharide into O9a: generation of a new O-serotype group. J Bacteriol 182:2567-73 (2000) doi:10.1128/jb.182.9.2567-2573.2000
- Greenfield LK et al. Biosynthesis of the polymannose lipopolysaccharide O-antigens from Escherichia coli serotypes O8 and O9a requires a unique combination of single- and multiple-active site mannosyltransferases. J Biol Chem 287:35078-91 (2012) doi:10.1074/jbc.M112.401000
